# UxuR - Bacillales

Organism: Bacillales
Source: RegPrecise 3
Regulator type: Transcription factor
Regulation mode: repressor
Genomes: Bacillus clausii KSM-K16 (5 genes); Oceanobacillus iheyensis HTE831 (3 genes); Bacillus licheniformis DSM 13 (5 genes)
Most common sites: TTATAACAACGTTGTTATTT, AAATAACAACGTTGTTATAA, AAATAACAACGTTGTTATTT, AAATAACAACGTTGTTATTA, AAATAACAACGTTGTTAAAG, TTTTAACAACGTTGTTAAAC

Regulated gene orthologs, most conserved first:
- uxuR (Predicted glucuronate utilization transcriptional regulator UxuR, LacI family): 3 of 3 genomes (ABC0302, OB3410, BLi02121)
- uxuP (Predicted glucuronate TRAP-type transporter, periplasmic component): 2 of 3 genomes (ABC0301, BLi02120)
- uxuQ (Predicted glucuronate TRAP-type transporter, small permease component): 2 of 3 genomes (ABC0300, BLi02119)
- uxuM (Predicted glucuronate TRAP-type transporter, large permease component): 2 of 3 genomes (ABC0299, BLi02118)
- aguA (Alpha-glucosidase (EC 3.2.1.20)): 2 of 3 genomes (ABC0298, BLi02117)
- uxaE (D-tagaturonate epimerase): 1 of 3 genomes (OB0366)
- uxaC (Uronate isomerase (EC 5.3.1.12)): 1 of 3 genomes (OB0367)

Biological process: Glucuronate utilization
Regulator family: LacI
